Pathway figure: Wnt signaling in colorectal cancer: pathogenic role and therapeutic target
Paper: Wnt signaling in colorectal cancer: pathogenic role and therapeutic target. Hui Zhao, et al. Mol Cancer. 2022;21:144. PMC9281132, F4

Caption: Wnt blocking drugs and pathway inhibitors
